Schematic indicated that uric acid preconditioning could inhibit doxorubicin-induced the changes of JNK-Cx43 gap junctions and conduction abnormalities via AMPK-SHP2 signaling pathway
Uric acid preconditioning alleviated doxorubicin induced JNK activation and Cx43 phosphorylation associated cardiotoxicity via activation of AMPK-SHP2 signaling pathway. Jiawei Wang, et al. Ann Transl Med. 2020 Dec;8(23):1570. PMC7791217, Figure 5

Schematic indicated that uric acid preconditioning could inhibit doxorubicin-induced the changes of JNK-Cx43 gap junctions and conduction abnormalities via AMPK-SHP2 signaling pathway. Doxorubicin could significantly induce the activation of JNK-Cx43 signaling pathway, and lead to gap junctions changes and conduction abnormalities, and then mediate the production of cardiac toxicity. However, uric acid preconditioning could significantly activate AMPK and induce the upregulation of SHP2, which could in turn suppress the change of Cx43 gap junctions and conduction abnormalities, and alleviate doxorubicin-mediated cardiotoxicity.

Automatic matches of the figure's words to Homo sapiens gene names (unchecked): PRKAG2, PRKAA1, PRKAA2, PRKAB1, PRKAB2, PRKAG1, PRKAG3, PTPN11, MAPK8, MAPK9, MAPK10, GJA1
